Depelestat (USAN/INN)
KEGG drug D03686

[Properties]
  Formula: C282H412N74O75S6
  Exact mass: 6226.9024
  Mol weight: 6231.14
  Type: Peptide
  Sequence: H-Glu Ala Cys Asn Leu Pro Ile Val Arg Gly Pro Cys Ile Ala Phe Phe Pro Arg Trp Ala Phe Asp Ala Val Lys Gly Lys Cys Val Leu Phe Pro Tyr Gly Gly Cys Gln Gly Asn Gly Asn Lys Phe Tyr Ser Glu Lys Glu Cys Arg Glu Tyr Cys Gly Val Pro-OH (Disulfide bridge: 3-53, 12-36, 28-49)

[Efficacy]
  Anti-inflammatory, Elastase inhibitor

[Targets]
  ELANE

[Classification]
  Target-based classification of drugs > Peptidases and inhibitors > Serine peptidases > Chymotrypsin family > ELANE

[Comment]
  Treatment of bronchopulmonary inflammatory damage, specifically Cystic Fibrosis

[Cross-references]
  CAS: 506433-25-6
  PubChem: 17397782
